Comt mouse PMID:11849292
Organism: Mus musculus
Type: Gene Ontology causal activity model

Activities:
1. activity of Comt [mutant phenotype: PMID 11849292]
   occurs in: brain [PMID 11849292]
   is causally upstream of or within norepinephrine metabolic process [mutant phenotype: PMID 11849292]
2. activity of Comt [mutant phenotype: PMID 11849292]
   occurs in: brain [PMID 11849292]
   is causally upstream of or within catecholamine metabolic process [mutant phenotype: PMID 11849292]
3. activity of Comt [mutant phenotype: PMID 11849292]
   occurs in: brain [PMID 11849292]
   is causally upstream of or within response to xenobiotic stimulus [mutant phenotype: PMID 11849292]
4. activity of Comt [mutant phenotype: PMID 11849292]
   occurs in: brain [PMID 11849292]
   is causally upstream of or within dopamine metabolic process [mutant phenotype: PMID 11849292]

Gene products: Comt